Complex: High-throughput cluster 203
Organism: Saccharomyces cerevisiae S288C
Source: YHTP2008, clusters from affinity purification and mass spectrometry

Subunits:
AFG3
PHB1
PHB2
YTA12

Related known complex: m-AAA protease complex; prohibitin complex